thyronamine and iodothyronamine metabolism
Source: HumanCyc, through Pathway Commons. Organism: Homo sapiens.
The pairs below are inferred automatically from reactions and complexes. Any citations are for those, not for the pair itself.

Network:
DIO2 catalyses a step that precedes the step catalysed by DIO3 [PMID 7593630, 10403186, 11108274, 12586771, 12746313, 18339710 and 3 more].
DIO3 catalyses a step that precedes the step catalysed by DIO1 [PMID 12746313, 18339710, 18821722]; DIO2 [PMID 11108274, 12746313, 18339710, 18821722].
hydrogen donor is consumed under control of DIO1; DIO2 [PMID 10403186, 11108274, 12586771, 18339710, 18821722]; DIO3 [PMID 7593630, 12586771, 12746313, 18339710, 18821722].
3-Iodothyronamine is consumed under control of DIO3 [PMID 18339710].
hydrogen donor is used to produce acceptor [PMID 3107223, 3931955, 6406469, 9378846, 10027795, 11050152 and 4 more]; 3-Iodothyronamine, iodide.
3-Iodothyronamine is used to produce acceptor, iodide.
DIO1 controls production of acceptor; iodide [PMID 1400883, 7593630, 12419801].
DIO2 controls production of acceptor [PMID 10403186, 11108274, 12586771, 18339710, 18821722]; iodide [PMID 1400883, 7593630, 10403186, 11108274, 12419801, 12586771 and 2 more].
DIO3 controls production of acceptor [PMID 7593630, 12586771, 12746313, 18339710, 18821722]; iodide [PMID 1400883, 7593630, 12419801, 12586771, 12746313, 18339710 and 1 more]; 3-Iodothyronamine [PMID 18339710].
hydrogen donor reacts with 3-Iodothyronamine.

Genes (3): DIO1, DIO2, DIO3
Small molecules (4): 3-Iodothyronamine; acceptor; hydrogen donor; iodide